Automatic matches of the figure's words to Homo sapiens gene names (unchecked): CYP1A2, CYP2A6, CYP2B6, CYP2C8, CYP2C9, CYP2C19, CYP2D6, CYP2E1, CYP3A4

Caption: Metabolic modeling was used to predict P450 catalyzed N-dealkylation of (A) terbinafine for all pathways (B) N-desmethyl-terbinafine for Pathway 2 secondary reactions, and (3) N-methyl-6,6-dimethyl-2-hepten-4-yn-1-amine for Pathway 3 secondary reactions. Predictions for metabolism at specific atomic locations were scored for increasing oxidation likelihood ranging from 0 – 1.0 (blue to red).
Paper: Comprehensive Kinetic and Modeling Analyses Revealed CYP2C9 and 3A4 Determine Terbinafine Metabolic Clearance and Bioactivation. Dustyn A. Barnette, et al. Biochem Pharmacol. ;170:113661-113661. PMC6905088, F4
Pathway figure: Metabolic model predictions for P450 catalyzed N-dealkylations
